VPS72: innate immunity interactions
Curated in InnateDB. Organism: Homo sapiens.

- Cleavage reaction involving VPS72 and Casp7 (cleavage; Casp7 as enzyme, VPS72 as enzyme target). protease assay, PMID 18667412
- DMAP1 physically interacts with VPS72 (physical interaction). tandem affinity purification, epithelial cell, cervical cancer cell line, PMID 14966270
- VPS72 interacts with ELAVL1 (physical association; VPS72 rna). anti bait coimmunoprecipitation, epithelial cell, cervical cell line, PMID 19322201